JWS Online model kamboj1


Multidrug therapy for HIV infection

cells

days

uL

Multidrug Therapy for HIV Infection: Dynamics of Immune System.

  • Deepmala Kamboj
  • MD Sharma
Acta Biotheor. 2019; 67 (2): 129
Abstract
A mathematical model of the dynamics of the immune system is considered to illustrate the effect of its response to HIV infection, i.e. on viral growth and on T-cell dynamics. The specific immune response is measured by the levels of cytotoxic lymphocytes in a human body. The existence and stability analyses are performed for infected steady state and uninfected steady state. In order to keep infection under control, roles of drug therapies are analyzed in the presence of efficient immune response. Numerical simulations are computed and exhibited to illustrate the support of the immune system to drug therapies, so as to ensure the decay of infection and to maintain the level of healthy cells.
Simulation
kamboj2018_Fig8
kamboj2018_Fig8
kamboj2018_Fig8
kamboj2018_Fig8
kamboj2018_Fig1A_B
kamboj2018_Fig1A_B
kamboj2018_Fig2ABCD
kamboj2018_Fig2ABCD
kamboj2018_Fig2ABCD
kamboj2018_Fig2ABCD
kamboj2018_Fig2ABCD
kamboj2018_Fig2ABCD
kamboj2018_Fig2ABCD
kamboj2018_Fig2ABCD
kamboj2018_Fig3ABCD
kamboj2018_Fig3ABCD
kamboj2018_Fig3ABCD
kamboj2018_Fig3ABCD
kamboj2018_Fig3ABCD
kamboj2018_Fig3ABCD
kamboj2018_Fig3ABCD
kamboj2018_Fig3ABCD
kamboj2018_Fig9
kamboj2018_Fig9
kamboj2018_Fig10
kamboj2018_Fig10
kamboj2018_Fig10
kamboj2018_Fig10
kamboj2018_Fig11
kamboj2018_Fig11
kamboj2018_Fig11

86400.0 second
1000000.0 litre^(-1.0)
1e-06 litre
Compartments (id, dimensions, size)
default default 3.0 1.0 uL
Species (id, initial quantity, compartment)
CD8 Immune population of CTLs 1.0 cells/uL default (default)
T uninfected CD4 T cells 300.0 cells/uL default (default)
T1 preRT infected T cells 0.0 cells/uL default (default)
T2 postRT infected T cells 0.0 cells/uL default (default)
V Free virus 10.0 cells/uL default (default)

Reactions (id, equation, then rate law)
v1 v1 ∅ = T

s
v10 v10 ∅ = T2

(1 - RT) * a * T1
v11 v11 T2 = ∅

delta * T2
v12 v12 T2 = ∅

dx * CD8 * T2
v13 v13 ∅ = V

(1 - PI) * delta * Nv * T2
v14 v14 V = ∅

muv * V
v15 v15 ∅ = CD8

p * T2
v16 v16 CD8 = ∅

dE * CD8
v2 v2 T = ∅

mu * T
v3 v3 ∅ = T

r * T * (1 - T / Tmax)
v4 v4 T = T1

k * V * T
v5 v5 T1 = T

b * T1
v6 v6 ∅ = T

RT * a * T1
v7 v7 T1 = ∅

mu1 * T1
v8 v8 T1 = ∅

a * T1
v9 v9 T1 = ∅

b * T1

Global parameters

Id Value
Nv 1000.0
PI 0.0
RT 0.0
Tmax 1500.0
a 0.4
b 0.05
dE 0.1
delta 0.24
dx 0.01
k 0.000024
mu 0.01
mu1 0.015
muv 2.4
p 1.02
r 0.03
s 10.0

Local parameters

Id Value Reaction

Assignment rules

Rate rules

Algebraic rules

Trigger Assignments